pek1
Schizosaccharomyces pombe, Gene Ontology annotations (PomBase)

Regulator gene: SPBC543.07, MAP kinase kinase Pek1

Targets (1):
- pmk1 (SPBC119.08), MAP kinase Pmk1: target of MAP kinase kinase activity, direct assay, during or as part of cell integrity MAPK cascade, PMID 10365961; target of MAP kinase kinase activity, experiment, PMID 10591634; target of MAP kinase kinase activity, experiment, PMID 17881729
